MNXR163785: GDP-alpha-D-mannose:bis(myo-inositol)-1,3'-phosphate 2-beta-D-mannosyltransferase

Reaction: 2 GDP (MNXM1103285) + H(+) (MNXM1) + 2-O-(beta-D-Mannosyl-(1->2)-beta-D-mannosyl)-bis(myo-inositol) 1,3'-phosphate (MNXM814736) = 2 GDP-alpha-D-mannose (MNXM1104188) + bis(myo-inositol) 1,3'-phosphate (MNXM18842)
Mass and charge balanced.
Compounds:
- GDP (MNXM1103285; chebi:58189), C10H12N5O11P2, charge -3, SMILES NC1=NC2=C(N=CN2[C@@H]2O[C@H](COP(=O)([O-])OP(=O)([O-])[O-])[C@@H](O)[C@H]2O)C(=O)N1
- H(+) (MNXM1; mnx:PROTON), H, charge 1, SMILES [H+]
- 2-O-(beta-D-Mannosyl-(1->2)-beta-D-mannosyl)-bis(myo-inositol) 1,3'-phosphate (MNXM814736; keggC:C22089), C24H43O24P, charge 0, SMILES O=P(O)(O[C@@H]1[C@H](O)[C@H](O)[C@@H](O)[C@H](O)[C@H]1O)O[C@@H]1[C@@H](O)[C@H](O)[C@@H](O)[C@H](O)[C@@H]1O[C@@H]1O[C@H](CO)[C@@H](O)[C@H](O)[C@@H]1O[C@@H]1O[C@H](CO)[C@@H](O)[C@H](O)[C@@H]1O
- GDP-alpha-D-mannose (MNXM1104188; chebi:57527), C16H23N5O16P2, charge -2, SMILES NC1=NC2=C(N=CN2[C@@H]2O[C@H](COP(=O)([O-])OP(=O)([O-])O[C@H]3O[C@H](CO)[C@@H](O)[C@H](O)[C@@H]3O)[C@@H](O)[C@H]2O)C(=O)N1
- bis(myo-inositol) 1,3'-phosphate (MNXM18842; chebi:142886), C12H22O14P, charge -1, SMILES O=P([O-])(O[C@@H]1[C@H](O)[C@H](O)[C@@H](O)[C@H](O)[C@H]1O)O[C@@H]1[C@@H](O)[C@H](O)[C@@H](O)[C@H](O)[C@@H]1O
EC numbers: 2.4.1.361 (GDP-mannose:di-myo-inositol-1,3'-phosphate beta-1,2-mannosyltransferase)

The same reaction in each source database:
- KEGG R12338 (GDP-alpha-D-mannose:bis(myo-inositol)-1,3'-phosphate 2-beta-D-mannosyltransferase): 2 GDP-mannose + Bis(myo-inositol) 1,3'-phosphate <=> 2 GDP + 2-O-(beta-D-Mannosyl-(1->2)-beta-D-mannosyl)-bis(myo-inositol) 1,3'-phosphate
